Organism: Homo sapiens

Receptors in cell-cell communication lists:
1. EFNB2 (Ephrin-B2): listed by Baccin 2019 (via LIANA), ConnectomeDB2025, HPMR (via LIANA); most lists have ligand and receptor the other way round; PMID 22568954, 24348920
2. EFNB1 (Ephrin-B1): listed by Baccin 2019 (via LIANA), ConnectomeDB2025; most lists have ligand and receptor the other way round; inferred from the human pair; PMID 22568954
3. EFNB3 (Ephrin-B3): listed by Baccin 2019 (via LIANA), ConnectomeDB2025; most lists have ligand and receptor the other way round; inferred from the human pair; PMID 22568954
4. EFNA4 (Ephrin-A4): listed by ConnectomeDB2025; inferred from the human pair; PMID 22568954

Ligand: EPHB4
Protein name: Ephrin type-B receptor 4